Regulator: EGR2
Type: protein
Organism: Homo sapiens
Identifier: P11161
Protein name: E3 SUMO-protein ligase EGR2

Targets:
1. EGR2 up-regulates Monocyte_differentiation (phenotype) (indirect). PMID 1864967
2. EGR2 down-regulates Proliferation (phenotype) (indirect). PMID 11494141
3. EGR2 increases the expression of CEBPB by transcriptional regulation. PMID 16054051
4. EGR2 increases the expression of NAB2 by transcriptional regulation (indirect). PMID 20506119
5. EGR2 represses the expression of GFI1 by transcriptional regulation (indirect). PMID 16923394
6. EGR2 represses the expression of NAB2 by transcriptional regulation (indirect). PMID 20506119